Pathway figure: Aldehyde dehydrogenase 1A1 and 1A3 isoforms – mechanism of activation and regulation in cancer
Paper: Aldehyde dehydrogenase 1A1 and 1A3 isoforms – mechanism of activation and regulation in cancer. M. Poturnajova, et al. Cell Signal. 2021 Nov;87:110120. PMC8505796, F5
Automatic matches of the figure's words to Homo sapiens gene names (unchecked): BMI1, ALDH1A1, SIRT2, CDK2, CCNE1, NEK2
Automatic matches of the figure's words to Mus musculus gene names (unchecked): Aldh1a1, Sirt2, Cdk2, Ccne1, Nek2, Myc

Caption: Interactions of ALDH1A1 with other molecules.Interaction with Notch. In the non-small lung cancer model, ALDH is regulated through the Notch pathway . In breast cancer xenograft models, ALDH1A1 is controlled at a post-translational level by the Notch signalling pathway. Notch induces ALDH1A1 Lys-353 deacetylation and activation via SIRT2 induction and supporting ALDH1A1 to promote tumorigenesis and tumour growth . Notch stimulation with sphingosine-1-phosphate (S1P) expands the breast cancer cells ALDH1+ subpopulation with CSC properties. Overexpression of sphingosine kinase 1 induces an increase in the levels of S1P and an expansion of the CSC subpopulation . ALDH1A1 is involved in lung CSC activity via suppression of the Notch/Cyclin-dependent kinase 2 (CDK2)/CyclinE1 pathway. Upregulation of ALDH1A1 in lung cancer A549 cells significantly decreased NOTCH1, NOTCH2 and NOTCH3, CDK2, and CyclinE1 .Interaction with NRF2. The levels of ALDH1A1, NRF2, and NQO1 (both controlling redox balance) are higher in ALDH+ HCT116 colorectal cells and doxorubicin-resistant ovarian cancer cells compared to ALDH-. The increase in ALDH1A1 and p62 was associated with NRF2 upregulation, indicating NRF2 signalling activation in ALDH+ cells .Interaction with Polycomb genes Bmi-1 and NSPc1. Silencing of Bmi-1 expression in HNSCC- ALDH1+ cells resulted in the downregulation of Snail and ALDH1 expression. Bmi-1 modulates the tumorigenic traits of ALDH1+ cells by regulating Snail, but the mechanism is unknown (dotted arrow). Polycomb 1 of the nervous system (NSPc1) in glioma CSCs causes the reduction of endogenous RA by inhibition of retinol dehydrogenase 16 (RD16). Suppression of NSPc1 expression reduced self-renewal and sphere-forming abilities in glioma CSCs and expression of Nestin and CD133 .Interactions with MDR. RARα regulates MDR activity in human leukemic cells . Retinol, retinyl acetate, and 13-cis-RA (but not atRA) reduce the activity of MDR1 by non-competitive inhibition and raising the membrane viscosity . In the ovarian cancer model, the silencing of ALDH1A1 reduced the level of its downstream target NEK2. The downregulation of ABC transporters was detected due to ALDH1A1 or NEK2 silencing. They assume that ALDH1A1 can be involved in cisplatin resistance through the upregulation of NEK2 in ovarian cancer .Interaction with HOX. There is reciprocal feedback between HOXA5 and Wnt signalling . The Wnt pathway suppresses HOXA5 but activates ALDH1A1 transcription leading to c-MYC expression. C-MYC reacts with the Miz1 protein as a transcriptional repressor and prevents the transcription of HOXA5, thereby maintaining the properties of stem cells .Abbreviations: atRA – all-trans retinoic acid, Bmi-1 - CDK2 – cyclin-dependent kinase 2, HNSCC - Head and Neck Squamous Cancer, HOX - Homeobox protein, MDR - multidrug resistance, MDR1, ABCG2, and MRP1 - receptors of MDR, drug transporters, Miz1 -Msx-interacting‑zinc finger, NRF2 - Nuclear respiratory factor 1, NQO1 - NAD(P)H dehydrogenase [quinone] 1, NSPc1 - Polycomb 1 of the nervous system, RD16 - retinol dehydrogenase 16, SIRT2 - sirtuin 2, S1P - sphingosine-1-phosphate.
